Srp68 (MGI:MGI:1917447)
GO-CAM causal activity model. Organism: Mus musculus.

Other statements:
- Srp68 (located in nucleolus) [sequence orthology: GO_REF:0000008]